probable transcriptional regulator (PA1653)

Organism: Pseudomonas aeruginosa PAO1
Location: Unknown
General function: regulation of transcription, DNA-templated
Specific function: sequence-specific DNA binding transcription factor activity